RPL23B (SGD:S000000919)
Organism: Saccharomyces cerevisiae S288C
Type: Gene Ontology causal activity model

Annotated activities:
- RPL23B acts in cytoplasmic translation [curator inference: PMID 11983894]
- RPL23B has structural constituent of ribosome [curator inference: PMID 11983894]
Other statements:
- RPL23B (located in cytosol) [direct assay: PMID 22932476]
- RPL23B (located in nucleus) [direct assay: PMID 22932476]
- RPL23B (part of cytosolic large ribosomal subunit) [direct assay: PMID 11983894]